An enzyme

## Reaction
* D-sorbitol 6-phosphate + NADP+ = D-glucose 6-phosphate + NADPH + H+

## Reactions in KEGG
* Sorbitol 6-phosphate + NADP+ <=> D-Glucose 6-phosphate + NADPH + H+ (R00834)

## Substrates
* D-sorbitol 6-phosphate; NADP+

## Products
* D-glucose 6-phosphate; NADPH; H+

Name of this enzyme: aldose-6-phosphate reductase (NADPH)
EC 1.1.1.200
Class: Oxidoreductases > Acting on the CH-OH group of donors > With NAD+ or NADP+ as acceptor
Systematic name: D-aldose-6-phosphate:NADP+ 1-oxidoreductase
Also called: aldose 6-phosphate reductase; NADP+-dependent aldose 6-phosphate reductase; A6PR; aldose-6-P reductase; aldose-6-phosphate reductase; alditol 6-phosphate:NADP+ 1-oxidoreductase; aldose-6-phosphate reductase (NADPH)

## Comment
* In the reverse reaction, acts also on D-galactose 6-phosphate and, more slowly, on D-mannose 6-phosphate and 2-deoxy-D-glucose 6-phosphate.

## Orthologs
* aldose-6-phosphate reductase (NADPH2) (K00085)

## History
* EC 1.1.1.200 created 1984

## References
* Negm FB and Loescher WH. Characterization and Partial Purification of Aldose-6-phosphate Reductase (Alditol-6-Phosphate:NADP 1-Oxidoreductase) from Apple Leaves. Plant Physiol 67:139-142 (1981) PMID:16661614
